Dikicioglu2018 - Genome-scale metabolic model of Saccharomyces cerevisiae including comprehensive iron metabolism network (BioModels MODEL1709260000): Pentose phosphate pathway
Organism: Saccharomyces cerevisiae S288C
4 reactions and 6 genes.
The model assigns no subsystems; reactions are grouped by the KEGG pathway of their KEGG reaction, so a group may be only a fragment of its pathway.

1. 6-phosphogluconolactonase (r_0091)
   6-O-phosphono-D-glucono-1,5-lactone + H2O => 6-phospho-D-gluconate + H+  (cytoplasm)
   Genes: SOL4 [YGR248W] or SOL3 [YHR163W]
   Evidence: PMID 14454532
   KEGG R02035

2. phosphogluconate dehydrogenase (r_0889)
   6-phospho-D-gluconate + NADP(+) => CO2 + D-ribulose 5-phosphate + NADPH  (cytoplasm)
   Genes: GND2 [YGR256W] or GND1 [YHR183W]
   Evidence: PMID 24626
   KEGG R01528

3. ribulose 5-phosphate 3-epimerase (r_0984)
   D-ribulose 5-phosphate <=> D-xylulose 5-phosphate  (cytoplasm)
   Genes: RPE1 [YJL121C]
   Evidence: PMID 9032985
   KEGG R01529

4. deoxyribokinase (r_0332)
   2-deoxy-D-ribose + ATP => 2-deoxy-D-ribose 5-phosphate + ADP + H+  (cytoplasm)
   Genes: RBK1 [YCR036W]
   KEGG R02750

Genes: SOL4, SOL3, RBK1, GND2, GND1, RPE1